Mitochondrial pathway: mtDNA nucleoid
Species: Mus musculus
Database: MitoCarta3.0 (Rath et al. 2021, PMID:33174596)
Parent terms: is a mtDNA maintenance

Members (11):
- Atad3a (ATPase family, AAA domain containing 3A): (inner membrane)
- Mterf1a (mitochondrial transcription termination factor 1a): (matrix)
- Mterf1b (mitochondrial transcription termination factor 1b): (matrix)
- Mterf2 (mitochondrial transcription termination factor 2): (matrix)
- Poldip2 (polymerase (DNA-directed), delta interacting protein 2): (matrix)
- Polg (polymerase (DNA directed), gamma): (matrix)
- Polg2 (polymerase (DNA directed), gamma 2, accessory subunit): (matrix)
- Polrmt (polymerase (RNA) mitochondrial (DNA directed)): (matrix)
- Ssbp1 (single-stranded DNA binding protein 1): (matrix)
- Tfam (transcription factor A, mitochondrial): (matrix)
- Twnk (twinkle mtDNA helicase): (matrix)
